Glycerol degradation via glycerol kinase pathway in Aeromonas hydrophila subsp. hydrophila (strain ATCC 7966 / DSM 30187 / BCRC 13018 / CCUG 14551 / JCM 1027 / KCTC 2358 / NCIMB 9240 / NCTC 8049)

Class: Polyol metabolism

Sub-pathway: sn-glycerol 3-phosphate from glycerol
Step 1 of 1: Glycerol kinase, gene glpK (AHA_1648), UniProt A0KIT3, EC 2.7.1.30
  glycerol + ATP = sn-glycerol 3-phosphate + ADP + H(+) [RHEA:21644]
  Regulation: Inhibited by fructose 1,6-bisphosphate (FBP).
  Evidence for the pathway: by sequence model
